A lipid-related gene of Mus musculus (LIPID MAPS Proteome Database).

Summary: This gene encodes an apolipoprotein which is the major protein component of very-low-density lipoproteins (VLDL) and a minor component of high-density lipoproteins (HDL). The encoded protein is thought to regulate the metabolism of triglyceride-rich lipoproteins and play a role in lipid storage and the mobilization of fat cells. This gene is clustered with three other apolipoprotein genes on chromosome 9 and is associated with coronary disease. Mice lacking this gene have lower levels of total cholesterol in the plasma. Mutations in the human genes causes hyperalphalipoproteinemia 2, a disorder of lipid metabolism which results in a favorable lipid profile (lower LDL-cholesterol, higher HDL-cholesterol and lower levels of serum triglycerides when fasting and after a meal). Alternative splicing results in multiple transcript variants. [provided by RefSeq, Jan 2014]
GO function: lipid binding (IEA)
GO process: cholesterol metabolic process (IMP); lipid transport (IEA); lipoprotein metabolic process (IEA); triglyceride catabolic process (IMP); triglyceride metabolic process (IMP); triglyceride mobilization (IMP)
GO component: extracellular region (IEA)
Domains: Apolipoprotein CIII

This is Apoc3, apolipoprotein C-III (Mus musculus).